EC 4.1.2.47: (S)-hydroxynitrile lyase (BRENDA) (part 4 of 5)
Reaction: an aliphatic (S)-hydroxynitrile = cyanide + an aliphatic aldehyde or ketone

Asano, Y.; Dadashipour, M.; Yamazaki, M.; Doi, N.; Komeda, H. Functional expression of a plant hydroxynitrile lyase in Escherichia coli by directed evolution: creation and characterization of highly in vivo soluble mutants (2011), Protein Eng. Des. Sel., 24, 607-616.
Organisms: Manihot esculenta
Variants: H103C (the mutant displays 9.3fold increase in total specific activity in the cell-free extract compared with the wild type); H103I (the mutant displays 8.1fold increase in total specific activity in the cell-free extract compared with the wild type); H103K (inactive); H103L (the mutant displays 11.1fold increase in total specific activity in the cell-free extract compared with the wild type); H103M (the mutant displays 9.07fold increase in total specific activity in the cell-free extract compared with the wild type); H103P (inactive); H103Q (the mutant displays 4.06fold increase in total specific activity in the cell-free extract compared with the wild type); H103R (inactive); H103S (the mutant displays 2.9fold increase in total specific activity in the cell-free extract compared with the wild type); H103T (the mutant displays 3.4fold increase in total specific activity in the cell-free extract compared with the wild type); H103W (inactive); H103Y (inactive with (S)-mandelonitrile as substrate); K176P (the mutant displays 2.02fold increase in total specific activity in the cell-free extract compared with the wild type); K176P/K199P/K224P (the mutant displays 6.97fold increase in total specific activity in the cell-free extract compared with the wild type); K176P/K224P (the mutant displays 5.05fold increase in total specific activity in the cell-free extract compared with the wild type); K199P (the mutant displays 1.38fold increase in total specific activity in the cell-free extract compared with the wild type); K199P/K224P (the mutant displays 4.25fold increase in total specific activity in the cell-free extract compared with the wild type); K224P (the mutant displays 2.53fold increase in total specific activity in the cell-free extract compared with the wild type)
Cloning: expressed in Escherichia coli JM109 and BL21 (DE3) cells
Names used: HNL; S-hydroxynitrile lyase

Dadashipour, M.; Yamazaki, M.; Momonoi, K.; Tamura, K.; Fuhshuku, K.; Kanase, Y.; Uchimura, E.; Kaiyun, G.; Asano, Y. S-selective hydroxynitrile lyase from a plant Baliospermum montanum: molecular characterization of recombinant enzyme (2011), J. Biotechnol., 153, 100-110.
Organisms: Baliospermum montanum
Protein: bmhnl (D1MX73)
Substrates and products: cyanide + 2,4-dimethylbenzaldehyde -> (2S)-(2,4-dimethylphenyl)(hydroxy)ethanenitrile (product: 65% yield, 82% enantiomeric excess); cyanide + 2-methylbenzaldehyde -> (2S)-(2-methylphenyl)(hydroxy)ethanenitrile (product: 76% yield, 47% enantiomeric excess); cyanide + 3-methoxybenzaldehyde -> (2S)-(3-methoxyphenyl)(hydroxy)ethanenitrile (product: 67% yield, 76% enantiomeric excess); cyanide + 3-methylbenzaldehyde -> (2S)-(3-methylphenyl)(hydroxy)ethanenitrile (product: 76% yield, 76% enantiomeric excess); cyanide + benzaldehyde -> (S)-mandelonitrile (product: 68% yield, 54% enantiomeric excess); cyanide + piperonal -> ? (product: 47% yield, 74% enantiomeric excess)
Inhibitors (-): Ag+ (1 mM, 12% residual activity); methyl ethyl ketone (50 mM, 27% residual activity); phenol (50 mM, 32% residual activity); Phenylmethyl sulfonylfluoride (1 mM, 27% residual activity)
KM: 5.2 mM for 2,4-dimethylbenzaldehyde (pH 6.0, 25°C); 5.5 mM for benzaldehyde (pH 6.0, 25°C); 9.8 mM for 3-Methoxybenzaldehyde (pH 6.0, 25°C); 14.4 mM for 3-methylbenzaldehyde (pH 6.0, 25°C); 15.7 mM for piperonal (pH 6.0, 25°C); 21.7 mM for 2-Methylbenzaldehyde (pH 6.0, 25°C)
kcat: 18.5 s-1 for 2,4-dimethylbenzaldehyde (pH 6.0, 25°C); 26.6 s-1 for benzaldehyde (pH 6.0, 25°C); 28.1 s-1 for 3-Methoxybenzaldehyde (pH 6.0, 25°C); 49.2 s-1 for 3-methylbenzaldehyde (pH 6.0, 25°C); 53.6 s-1 for 2-Methylbenzaldehyde (pH 6.0, 25°C); 91.4 s-1 for piperonal (pH 6.0, 25°C)
kcat/KM: 2.47 mM-1 s-1 for 2-Methylbenzaldehyde (pH 6.0, 25°C); 2.87 mM-1 s-1 for 3-Methoxybenzaldehyde (pH 6.0, 25°C); 3.41 mM-1 s-1 for 3-methylbenzaldehyde (pH 6.0, 25°C); 3.56 mM-1 s-1 for 2,4-dimethylbenzaldehyde (pH 6.0, 25°C); 4.8 mM-1 s-1 for benzaldehyde (pH 6.0, 25°C); 5.82 mM-1 s-1 for piperonal (pH 6.0, 25°C)
Specific activity: 178 µmol/min/mg (pH 6.0, 25°C)
Source tissue: leaf
Variants: D207A (mutant protein is insoluble); H235A (mutant protein is insoluble); C-terminally truncated enzymes exhibit activities of 75, 102, 65 and 48 U/l for enzyme after removing 2, 4, 6, and 8 amino acids, respectively; S80A (mutant protein is insoluble)
Subunits: dimer (2 * 29500, SDS-PAGE)
Molecular weight: 29500 Da (2 * 29500, SDS-PAGE); 60000-65000 Da (gel filtration)
pH optimum: 5
pH range: 4-6.5
Temperature optimum: 20 °C
pH stability: 2.4-11
Thermal stability: 65 °C
Cloning: expression in Escherichia coli

Von Langermann, J.; Wapenhensch, S. Hydroxynitrile lyase-catalyzed synthesis of enantiopure cyanohydrins in Biocatalytic Active Static Emulsions (BASE) with suppression of the non-enzymatic side reaction (2014), Adv. Synth. Catal., 356, 2989-2997 .
Organisms: Manihot esculenta
Protein: HNL (P52705)
Substrates and products: cyanide + 2-bromobenzaldehyde <=> (S)-2-bromomandelonitrile (the (S)-cyanohydrin is formed with more than 99.5% enantiomeric excess); cyanide + 2-chlorobenzaldehyde <=> (S)-2-chloromandelonitrile (the (S)-cyanohydrin is formed with more than 99.5% enantiomeric excess); cyanide + 2-flourobenzaldehyde <=> (S)-2-fluoromandelonitrile (the (S)-cyanohydrin is formed with more than 99.5% enantiomeric excess); cyanide + 3-bromobenzaldehyde <=> (S)-3-bromomandelonitrile (the (S)-cyanohydrin is formed with more than 96% enantiomeric excess); cyanide + 3-chlorobenzaldehyde <=> (S)-3-chloromandelonitrile (the (S)-cyanohydrin is formed with more than 96% enantiomeric excess); cyanide + 3-flourobenzaldehyde <=> (S)-3-fluoromandelonitrile (the (S)-cyanohydrin is formed with more than 99% enantiomeric excess); cyanide + 4-bromobenzaldehyde <=> (S)-4-bromomandelonitrile (the (S)-cyanohydrin is formed with more than 99.5% enantiomeric excess); cyanide + 4-chlorobenzaldehyde <=> (S)-4-chloromandelonitrile (the (S)-cyanohydrin is formed with 93% enantiomeric excess); cyanide + 4-fluorobenzaldehyde <=> (S)-4-fluoromandelonitrile (the (S)-cyanohydrin is formed with more than 99.5% enantiomeric excess); cyanide + benzaldehyde <=> (S)-mandelonitrile (the (S)-cyanohydrin is formed with more than 99.5% enantiomeric excess)
Temperature optimum: 60 °C
Application: synthesis (use of biocatalytic active static emulsions (BASE) for the hydroxynitrile lyase-catalyzed synthesis of enantiopure cyanohydrins. With this technique a full suppression of the undesired racemic non-enzymatic side reaction is facilitated, even at unusually high pH within the aqueous phase. BASE is an inclusion immobilization. It consists of a hydrophobic matrix, typically polydimethylsiloxane (PDMS), with dispersed domains of an aqueous phase)

Nakano, S.; Dadashipour, M.; Asano, Y. Structural and functional analysis of hydroxynitrile lyase from Baliospermum montanum with crystal structure, molecular dynamics and enzyme kinetics (2014), Biochim. Biophys. Acta, 1844, 2059-2067 .
Organisms: Baliospermum montanum, Manihot esculenta
Protein: bmhnl (D1MX73) [Baliospermum montanum]; HNL (P52705) [Manihot esculenta]
Substrates and products: cyanide + 1-naphthalene carboxaldehyde -> ? [Manihot esculenta, Baliospermum montanum]; cyanide + 2-thiophene carboxaldehyde -> ? [Manihot esculenta, Baliospermum montanum]; cyanide + 4-biphenyl carboxaldehyde -> ? [Manihot esculenta, Baliospermum montanum]
KM: 0.2 mM for 1-naphthalene carboxaldehyde (pH 4.2, 22°C) [Baliospermum montanum]; 1.4 mM for 1-naphthalene carboxaldehyde (pH 4.2, 22°C) [Manihot esculenta]; 25.4 mM for 4-biphenyl carboxaldehyde (pH 4.2, 22°C) [Manihot esculenta]; 34.1 mM for 2-thiophene carboxaldehyde (pH 4.2, 22°C) [Manihot esculenta]; 47.5 mM for 2-thiophene carboxaldehyde (pH 4.2, 22°C) [Baliospermum montanum]
kcat: 6 s-1 for 1-naphthalene carboxaldehyde (pH 4.2, 22°C) [Baliospermum montanum]; 9.2 s-1 for 4-biphenyl carboxaldehyde (pH 4.2, 22°C) [Manihot esculenta]; 23.5 s-1 for 1-naphthalene carboxaldehyde (pH 4.2, 22°C) [Manihot esculenta]; 31.5 s-1 for 2-thiophene carboxaldehyde (pH 4.2, 22°C) [Baliospermum montanum]; 100 s-1 for 2-thiophene carboxaldehyde (pH 4.2, 22°C) [Manihot esculenta]
kcat/KM: 0.4 mM-1 s-1 for 4-biphenyl carboxaldehyde (pH 4.2, 22°C) [Manihot esculenta]; 0.7 mM-1 s-1 for 2-thiophene carboxaldehyde (pH 4.2, 22°C) [Baliospermum montanum]; 4.2 mM-1 s-1 for 2-thiophene carboxaldehyde (pH 4.2, 22°C) [Manihot esculenta]; 16.8 mM-1 s-1 for 1-naphthalene carboxaldehyde (pH 4.2, 22°C) [Manihot esculenta]; 30 mM-1 s-1 for 1-naphthalene carboxaldehyde (pH 4.2, 22°C) [Baliospermum montanum]
Crystal structure: sitting drop vapor diffusion method, two crystal structures of Baliospermum montanum hydroxynitrile lyase, apo1 and apo2, are determined at 2.55 and 1.9 A, respectively. Structural comparison between Baliospermum montanum (apo2) and S-hydroxynitrile lyase from Hevea brasiliensis with (S)-mandelonitrile bound to the active site reveal that hydrophobic residues at the entrance region of Baliospermum montanum hydroxynitrile lyase form hydrophobic interactions with the benzene ring of the substrate. The flexible structures of these hydrophobic residues are confirmed by a 15 ns molecular dynamics simulation. This flexibility regulates the size of the active site cavity, enabling binding of various substrates to Baliospermum montanum. The high affinity of Baliospermum montanum hydroxynitrile lyase toward substrates containing a benzene ring is also confirmed by comparing the kinetics of Baliospermum montanum hydroxynitrile lyase and S-hydroxynitrile lyase from Manihot esculenta [Manihot esculenta, Baliospermum montanum]
Cloning: expression in Escherichia coli BL21 (DE3) [Manihot esculenta, Baliospermum montanum]
Names used: S-HnL [Manihot esculenta, Baliospermum montanum]

von Langermann, J.; Nedrud, D.M.; Kazlauskas, R.J. Increasing the reaction rate of hydroxynitrile lyase from Hevea brasiliensis toward mandelonitrile by copying active site residues from an esterase that accepts aromatic esters (2014), ChemBioChem, 15, 1931-1938 .
Organisms: Hevea brasiliensis
Protein: HNL (P52704)
Natural substrates and products: 2-hydroxy-2-methylpropanenitrile <=> cyanide + propan-2-one
Substrates and products: 2-nitro-1-phenylethanol -> nitromethane + benzaldehyde; benzaldehyde + HCN -> (S)-mandelonitrile; mandelonitrile -> cyanide + benzaldehyde; rac-2-nitro-1-phenylethanol -> nitromethane + benzaldehyde; rac-mandelonitrile -> benzaldehyde + HCN
KM: 0.4 mM for 2-nitro-1-phenylethanol (mutant enzyme F125T/L146M, pH and temperature not specified in the publication); 0.4 mM for rac-2-nitro-1-phenylethanol (pH 5.0, temperature not specified in the publication, mutant enzyme F125T/L146M); 0.6 mM for mandelonitrile (mutant enzyme L152F, pH and temperature not specified in the publication); 0.6 mM for rac-mandelonitrile (pH 5.0, temperature not specified in the publication, mutant enzyme L152F); 0.7 mM for 2-nitro-1-phenylethanol (mutant enzyme F125T/Y133F, pH and temperature not specified in the publication); 0.7 mM for mandelonitrile (mutant enzyme I209G, pH and temperature not specified in the publication); 0.7 mM for rac-2-nitro-1-phenylethanol (pH 5.0, temperature not specified in the publication, mutant enzyme F125T/Y133F); 0.7 mM for rac-mandelonitrile (pH 5.0, temperature not specified in the publication, mutant enzyme I209G); 0.8 mM for mandelonitrile (mutant enzyme I209A, pH and temperature not specified in the publication); 0.8 mM for rac-mandelonitrile (pH 5.0, temperature not specified in the publication, mutant enzyme I209A); 1.4 mM for 2-nitro-1-phenylethanol (mutant enzyme V106F, pH and temperature not specified in the publication); 1.4 mM for mandelonitrile (mutant enzyme V106F/L121Y, pH and temperature not specified in the publication); 1.4 mM for rac-2-nitro-1-phenylethanol (pH 5.0, temperature not specified in the publication, mutant enzyme V106F); 1.4 mM for rac-mandelonitrile (pH 5.0, temperature not specified in the publication, mutant enzyme V106F/L121Y); 1.5 mM for mandelonitrile (mutant enzyme F125T/L146M, pH and temperature not specified in the publication); 1.5 mM for rac-mandelonitrile (pH 5.0, temperature not specified in the publication, mutant enzyme F125T/L146M); 1.5 mM for rac-mandelonitrile (pH 5.0, temperature not specified in the publication, mutant enzyme L121F); 1.6 mM for 2-nitro-1-phenylethanol (mutant enzyme V106F/L121Y, pH and temperature not specified in the publication); 1.6 mM for rac-2-nitro-1-phenylethanol (pH 5.0, temperature not specified in the publication, mutant enzyme V106F/L121Y); 1.8 mM for 2-nitro-1-phenylethanol (mutant enzyme V106F/F125T, pH and temperature not specified in the publication); 1.8 mM for rac-2-nitro-1-phenylethanol (pH 5.0, temperature not specified in the publication, mutant enzyme V106F/F125T); 2 mM for mandelonitrile (mutant enzyme F125T, pH and temperature not specified in the publication); 2 mM for mandelonitrile (mutant enzyme V106F/L121Y/F125T, pH and temperature not specified in the publication); 2 mM for rac-mandelonitrile (pH 5.0, temperature not specified in the publication, mutant enzyme F125T); 2 mM for rac-mandelonitrile (pH 5.0, temperature not specified in the publication, mutant enzyme V106F/L121Y/F125T); 2.1 mM for mandelonitrile (mutant enzyme F125T/Y133F, pH and temperature not specified in the publication); 2.1 mM for rac-mandelonitrile (pH 5.0, temperature not specified in the publication, mutant enzyme F125T/Y133F); 2.7 mM for mandelonitrile (mutant enzyme L121Y, pH and temperature not specified in the publication); 2.7 mM for rac-mandelonitrile (pH 5.0, temperature not specified in the publication, mutant enzyme L121T); 2.7 mM for rac-mandelonitrile (pH 5.0, temperature not specified in the publication, mutant enzyme L121Y); 2.8 mM for rac-mandelonitrile (pH 5.0, temperature not specified in the publication, mutant enzyme L121A); 3.1 mM for mandelonitrile (mutant enzyme L121Y/F125T, pH and temperature not specified in the publication); 3.1 mM for mandelonitrile (mutant enzyme Y133F, pH and temperature not specified in the publication); 3.1 mM for rac-mandelonitrile (pH 5.0, temperature not specified in the publication, mutant enzyme L121Y/F125T); 3.1 mM for rac-mandelonitrile (pH 5.0, temperature not specified in the publication, mutant enzyme Y133F); 3.3 mM for mandelonitrile (wild type enzyme, pH and temperature not specified in the publication); 3.3 mM for rac-mandelonitrile (pH 5.0, temperature not specified in the publication, wild-type enzyme)
KM: 3.6 mM for mandelonitrile (mutant enzyme L121Y/F125T/L146M, pH and temperature not specified in the publication); 3.6 mM for rac-mandelonitrile (pH 5.0, temperature not specified in the publication, mutant enzyme L121Y/F125T/L146M); 3.7 mM for mandelonitrile (mutant enzyme L146M, pH and temperature not specified in the publication); 3.7 mM for rac-mandelonitrile (pH 5.0, temperature not specified in the publication, mutant enzyme L121V); 3.7 mM for rac-mandelonitrile (pH 5.0, temperature not specified in the publication, mutant enzyme L146M); 4 mM for rac-mandelonitrile (pH 5.0, temperature not specified in the publication, mutant enzyme L121M); 4.9 mM for rac-mandelonitrile (pH 5.0, temperature not specified in the publication, mutant enzyme L121I); 5 mM for 2-nitro-1-phenylethanol (mutant enzyme C81L, pH and temperature not specified in the publication); 5 mM for 2-nitro-1-phenylethanol (mutant enzyme F125T, pH and temperature not specified in the publication); 5 mM for 2-nitro-1-phenylethanol (mutant enzyme L121Y, pH and temperature not specified in the publication); 5 mM for 2-nitro-1-phenylethanol (mutant enzyme L121Y/F125T/L146M, pH and temperature not specified in the publication); 5 mM for 2-nitro-1-phenylethanol (mutant enzyme L121Y/F125T/Y133F, pH and temperature not specified in the publication); 5 mM for 2-nitro-1-phenylethanol (mutant enzyme L121Y/L146M, pH and temperature not specified in the publication); 5 mM for 2-nitro-1-phenylethanol (mutant enzyme L146M, pH and temperature not specified in the publication); 5 mM for 2-nitro-1-phenylethanol (mutant enzyme V106F/L121Y/F125T, pH and temperature not specified in the publication); 5 mM for 2-nitro-1-phenylethanol (mutant enzyme V106F/L146M, pH and temperature not specified in the publication); 5.3 mM for mandelonitrile (mutant enzyme V106F, pH and temperature not specified in the publication); 5.3 mM for rac-mandelonitrile (pH 5.0, temperature not specified in the publication, mutant enzyme V106F); 5.6 mM for rac-mandelonitrile (pH 5.0, temperature not specified in the publication, mutant enzyme L121W); 5.7 mM for rac-mandelonitrile (pH 5.0, temperature not specified in the publication, mutant enzyme L121Q); 6.1 mM for 2-nitro-1-phenylethanol (wild type enzyme, pH and temperature not specified in the publication); 6.1 mM for rac-2-nitro-1-phenylethanol (pH 5.0, temperature not specified in the publication, wild-type enzyme); 6.6 mM for rac-mandelonitrile (pH 5.0, temperature not specified in the publication, mutant enzyme L121S); 6.7 mM for mandelonitrile (mutant enzyme L121Y/L146M, pH and temperature not specified in the publication); 6.7 mM for rac-mandelonitrile (pH 5.0, temperature not specified in the publication, mutant enzyme L121Y/L146M); 7.1 mM for 2-nitro-1-phenylethanol (mutant enzyme Y133F, pH and temperature not specified in the publication); 7.1 mM for rac-2-nitro-1-phenylethanol (pH 5.0, temperature not specified in the publication, mutant enzyme Y133F); 8 mM for rac-mandelonitrile (pH 5.0, temperature not specified in the publication, mutant enzyme L121H); 8.1 mM for rac-mandelonitrile (pH 5.0, temperature not specified in the publication, mutant enzyme L121C); 8.6 mM for mandelonitrile (mutant enzyme F210I, pH and temperature not specified in the publication); 8.6 mM for mandelonitrile (mutant enzyme L148F, pH and temperature not specified in the publication); 8.6 mM for rac-mandelonitrile (pH 5.0, temperature not specified in the publication, mutant enzyme F210I); 8.6 mM for rac-mandelonitrile (pH 5.0, temperature not specified in the publication, mutant enzyme L148F); 9.4 mM for mandelonitrile (mutant enzyme C81L, pH and temperature not specified in the publication); 9.4 mM for rac-mandelonitrile (pH 5.0, temperature not specified in the publication, mutant enzyme C81L)
kcat: 0.1 s-1 for 2-nitro-1-phenylethanol (mutant enzyme F125T/L146M, pH and temperature not specified in the publication); 0.1 s-1 for 2-nitro-1-phenylethanol (mutant enzyme L121Y/L146M, pH and temperature not specified in the publication); 0.1 s-1 for 2-nitro-1-phenylethanol (mutant enzyme V106F, pH and temperature not specified in the publication); 0.1 s-1 for 2-nitro-1-phenylethanol (mutant enzyme V106F/L121Y, pH and temperature not specified in the publication); 0.1 s-1 for rac-2-nitro-1-phenylethanol (pH 5.0, temperature not specified in the publication, mutant enzyme F125T/L146M); 0.1 s-1 for rac-2-nitro-1-phenylethanol (pH 5.0, temperature not specified in the publication, mutant enzyme V106F); 0.12 s-1 for 2-nitro-1-phenylethanol (mutant enzyme F125T/Y133F, pH and temperature not specified in the publication); 0.12 s-1 for rac-2-nitro-1-phenylethanol (pH 5.0, temperature not specified in the publication, mutant enzyme F125T/Y133F); 0.15 s-1 for 2-nitro-1-phenylethanol (wild type enzyme, pH and temperature not specified in the publication); 0.15 s-1 for rac-2-nitro-1-phenylethanol (pH 5.0, temperature not specified in the publication, wild-type enzyme); 0.2 s-1 for 2-nitro-1-phenylethanol (mutant enzyme C81L, pH and temperature not specified in the publication); 0.2 s-1 for 2-nitro-1-phenylethanol (mutant enzyme V106F/F125T, pH and temperature not specified in the publication); 0.2 s-1 for 2-nitro-1-phenylethanol (mutant enzyme V106F/L146M, pH and temperature not specified in the publication); 0.2 s-1 for rac-2-nitro-1-phenylethanol (pH 5.0, temperature not specified in the publication, mutant enzyme V106F/F125T); 0.3 s-1 for 2-nitro-1-phenylethanol (mutant enzyme Y133F, pH and temperature not specified in the publication); 0.3 s-1 for rac-2-nitro-1-phenylethanol (pH 5.0, temperature not specified in the publication, mutant enzyme Y133F); 0.5 s-1 for 2-nitro-1-phenylethanol (mutant enzyme L121Y, pH and temperature not specified in the publication); 0.5 s-1 for 2-nitro-1-phenylethanol (mutant enzyme L121Y/F125T/L146M, pH and temperature not specified in the publication); 0.5 s-1 for 2-nitro-1-phenylethanol (mutant enzyme L121Y/F125T/Y133F, pH and temperature not specified in the publication); 0.5 s-1 for 2-nitro-1-phenylethanol (mutant enzyme L146M, pH and temperature not specified in the publication); 0.5 s-1 for 2-nitro-1-phenylethanol (mutant enzyme V106F/L121Y/F125T, pH and temperature not specified in the publication); 0.6 s-1 for 2-nitro-1-phenylethanol (mutant enzyme F125T, pH and temperature not specified in the publication); 0.6 s-1 for rac-2-nitro-1-phenylethanol (pH 5.0, temperature not specified in the publication, mutant enzyme F125T); 3 s-1 for mandelonitrile (mutant enzyme I209G, pH and temperature not specified in the publication); 3 s-1 for rac-mandelonitrile (pH 5.0, temperature not specified in the publication, mutant enzyme I209G); 3 s-1 for rac-mandelonitrile (pH 5.0, temperature not specified in the publication, mutant enzyme L121T); 5 s-1 for rac-mandelonitrile (pH 5.0, temperature not specified in the publication, mutant enzyme L121H); 6 s-1 for rac-mandelonitrile (pH 5.0, temperature not specified in the publication, mutant enzyme L121Q); 7 s-1 for mandelonitrile (mutant enzyme L152F, pH and temperature not specified in the publication); 7 s-1 for mandelonitrile (mutant enzyme V106F, pH and temperature not specified in the publication); 7 s-1 for rac-mandelonitrile (pH 5.0, temperature not specified in the publication, mutant enzyme L152F); 7 s-1 for rac-mandelonitrile (pH 5.0, temperature not specified in the publication, mutant enzyme V106F); 9 s-1 for rac-mandelonitrile (pH 5.0, temperature not specified in the publication, mutant enzyme L121S); 15 s-1 for rac-mandelonitrile (pH 5.0, temperature not specified in the publication, mutant enzyme L121V); 15 s-1 for rac-mandelonitrile (pH 5.0, temperature not specified in the publication, mutant enzyme L121W); 17 s-1 for mandelonitrile (mutant enzyme L148F, pH and temperature not specified in the publication)
kcat: 17 s-1 for rac-mandelonitrile (pH 5.0, temperature not specified in the publication, mutant enzyme L148F); 20 s-1 for mandelonitrile (mutant enzyme L146M, pH and temperature not specified in the publication); 20 s-1 for rac-mandelonitrile (pH 5.0, temperature not specified in the publication, mutant enzyme L121C); 20 s-1 for rac-mandelonitrile (pH 5.0, temperature not specified in the publication, mutant enzyme L146M); 21 s-1 for mandelonitrile (mutant enzyme F210I, pH and temperature not specified in the publication); 21 s-1 for rac-mandelonitrile (pH 5.0, temperature not specified in the publication, mutant enzyme F210I); 22 s-1 for mandelonitrile (mutant enzyme Y133F, pH and temperature not specified in the publication); 22 s-1 for rac-mandelonitrile (pH 5.0, temperature not specified in the publication, mutant enzyme Y133F); 23 s-1 for mandelonitrile (mutant enzyme I209A, pH and temperature not specified in the publication); 23 s-1 for rac-mandelonitrile (pH 5.0, temperature not specified in the publication, mutant enzyme I209A); 23 s-1 for rac-mandelonitrile (pH 5.0, temperature not specified in the publication, mutant enzyme L121A); 25 s-1 for mandelonitrile (wild type enzyme, pH and temperature not specified in the publication); 25 s-1 for rac-mandelonitrile (pH 5.0, temperature not specified in the publication, wild-type enzyme); 32 s-1 for mandelonitrile (mutant enzyme F125T/L146M, pH and temperature not specified in the publication); 32 s-1 for mandelonitrile (mutant enzyme F125T/Y133F, pH and temperature not specified in the publication); 32 s-1 for rac-mandelonitrile (pH 5.0, temperature not specified in the publication, mutant enzyme F125T/L146M); 32 s-1 for rac-mandelonitrile (pH 5.0, temperature not specified in the publication, mutant enzyme F125T/Y133F); 33 s-1 for mandelonitrile (mutant enzyme C81L, pH and temperature not specified in the publication); 33 s-1 for rac-mandelonitrile (pH 5.0, temperature not specified in the publication, mutant enzyme C81L); 33 s-1 for rac-mandelonitrile (pH 5.0, temperature not specified in the publication, mutant enzyme L121I); 43 s-1 for mandelonitrile (mutant enzyme L121Y/F125T, pH and temperature not specified in the publication); 43 s-1 for rac-mandelonitrile (pH 5.0, temperature not specified in the publication, mutant enzyme L121M); 43 s-1 for rac-mandelonitrile (pH 5.0, temperature not specified in the publication, mutant enzyme L121Y/F125T); 45 s-1 for mandelonitrile (mutant enzyme L121Y/F125T/L146M, pH and temperature not specified in the publication); 45 s-1 for rac-mandelonitrile (pH 5.0, temperature not specified in the publication, mutant enzyme L121Y/F125T/L146M); 55 s-1 for mandelonitrile (mutant enzyme V106F/L121Y, pH and temperature not specified in the publication); 55 s-1 for rac-mandelonitrile (pH 5.0, temperature not specified in the publication, mutant enzyme V106F/L121Y); 66 s-1 for mandelonitrile (mutant enzyme F125T, pH and temperature not specified in the publication); 66 s-1 for rac-mandelonitrile (pH 5.0, temperature not specified in the publication, mutant enzyme F125T); 77 s-1 for rac-mandelonitrile (pH 5.0, temperature not specified in the publication, mutant enzyme L121F); 82 s-1 for mandelonitrile (mutant enzyme V106F/L121Y/F125T, pH and temperature not specified in the publication); 82 s-1 for rac-mandelonitrile (pH 5.0, temperature not specified in the publication, mutant enzyme V106F/L121Y/F125T); 106 s-1 for mandelonitrile (mutant enzyme L121Y, pH and temperature not specified in the publication); 106 s-1 for rac-mandelonitrile (pH 5.0, temperature not specified in the publication, mutant enzyme L121Y)
kcat/KM: 0.6 mM-1 s-1 for rac-mandelonitrile (pH 5.0, temperature not specified in the publication, mutant enzyme L121H); 1 mM-1 s-1 for mandelonitrile (mutant enzyme L148F, pH and temperature not specified in the publication); 1 mM-1 s-1 for rac-mandelonitrile (pH 5.0, temperature not specified in the publication, mutant enzyme L148F); 1.1 mM-1 s-1 for rac-mandelonitrile (pH 5.0, temperature not specified in the publication, mutant enzyme L121Q); 1.4 mM-1 s-1 for mandelonitrile (mutant enzyme V106F, pH and temperature not specified in the publication); 1.4 mM-1 s-1 for rac-mandelonitrile (pH 5.0, temperature not specified in the publication, mutant enzyme L121S); 1.4 mM-1 s-1 for rac-mandelonitrile (pH 5.0, temperature not specified in the publication, mutant enzyme L121T); 1.4 mM-1 s-1 for rac-mandelonitrile (pH 5.0, temperature not specified in the publication, mutant enzyme V106F); 2.5 mM-1 s-1 for mandelonitrile (mutant enzyme F210I, pH and temperature not specified in the publication); 2.5 mM-1 s-1 for rac-mandelonitrile (pH 5.0, temperature not specified in the publication, mutant enzyme F210I); 2.5 mM-1 s-1 for rac-mandelonitrile (pH 5.0, temperature not specified in the publication, mutant enzyme L121C); 2.6 mM-1 s-1 for rac-mandelonitrile (pH 5.0, temperature not specified in the publication, mutant enzyme L121W); 3.5 mM-1 s-1 for mandelonitrile (mutant enzyme C81L, pH and temperature not specified in the publication); 3.5 mM-1 s-1 for rac-mandelonitrile (pH 5.0, temperature not specified in the publication, mutant enzyme C81L); 4 mM-1 s-1 for mandelonitrile (mutant enzyme I209G, pH and temperature not specified in the publication); 4 mM-1 s-1 for rac-mandelonitrile (pH 5.0, temperature not specified in the publication, mutant enzyme I209G); 4 mM-1 s-1 for rac-mandelonitrile (pH 5.0, temperature not specified in the publication, mutant enzyme L121V); 5.4 mM-1 s-1 for mandelonitrile (mutant enzyme L146M, pH and temperature not specified in the publication); 5.4 mM-1 s-1 for rac-mandelonitrile (pH 5.0, temperature not specified in the publication, mutant enzyme L146M); 6.6 mM-1 s-1 for rac-mandelonitrile (pH 5.0, temperature not specified in the publication, mutant enzyme L121I); 7.1 mM-1 s-1 for mandelonitrile (mutant enzyme Y133F, pH and temperature not specified in the publication); 7.1 mM-1 s-1 for rac-mandelonitrile (pH 5.0, temperature not specified in the publication, mutant enzyme Y133F); 7.4 mM-1 s-1 for mandelonitrile (wild type enzyme, pH and temperature not specified in the publication); 7.4 mM-1 s-1 for rac-mandelonitrile (pH 5.0, temperature not specified in the publication, wild-type enzyme); 8.3 mM-1 s-1 for rac-mandelonitrile (pH 5.0, temperature not specified in the publication, mutant enzyme L121A); 11 mM-1 s-1 for mandelonitrile (mutant enzyme L152F, pH and temperature not specified in the publication); 11 mM-1 s-1 for rac-mandelonitrile (pH 5.0, temperature not specified in the publication, mutant enzyme L121M); 11 mM-1 s-1 for rac-mandelonitrile (pH 5.0, temperature not specified in the publication, mutant enzyme L152F); 12 mM-1 s-1 for mandelonitrile (mutant enzyme L121Y/F125T/L146M, pH and temperature not specified in the publication); 12 mM-1 s-1 for rac-mandelonitrile (pH 5.0, temperature not specified in the publication, mutant enzyme L121Y/F125T/L146M); 14 mM-1 s-1 for mandelonitrile (mutant enzyme L121Y/F125T, pH and temperature not specified in the publication); 14 mM-1 s-1 for rac-mandelonitrile (pH 5.0, temperature not specified in the publication, mutant enzyme L121Y/F125T); 15 mM-1 s-1 for mandelonitrile (mutant enzyme F125T/Y133F, pH and temperature not specified in the publication); 15 mM-1 s-1 for rac-mandelonitrile (pH 5.0, temperature not specified in the publication, mutant enzyme F125T/Y133F); 21 mM-1 s-1 for mandelonitrile (mutant enzyme F125T/L146M, pH and temperature not specified in the publication); 21 mM-1 s-1 for rac-mandelonitrile (pH 5.0, temperature not specified in the publication, mutant enzyme F125T/L146M)
kcat/KM: 29 mM-1 s-1 for mandelonitrile (mutant enzyme I209A, pH and temperature not specified in the publication); 29 mM-1 s-1 for rac-mandelonitrile (pH 5.0, temperature not specified in the publication, mutant enzyme I209A); 33 mM-1 s-1 for mandelonitrile (mutant enzyme F125T, pH and temperature not specified in the publication); 33 mM-1 s-1 for rac-mandelonitrile (pH 5.0, temperature not specified in the publication, mutant enzyme F125T); 39 mM-1 s-1 for mandelonitrile (mutant enzyme L121Y, pH and temperature not specified in the publication); 39 mM-1 s-1 for mandelonitrile (mutant enzyme V106F/L121Y, pH and temperature not specified in the publication); 39 mM-1 s-1 for rac-mandelonitrile (pH 5.0, temperature not specified in the publication, mutant enzyme L121Y); 39 mM-1 s-1 for rac-mandelonitrile (pH 5.0, temperature not specified in the publication, mutant enzyme V106F/L121Y); 41 mM-1 s-1 for mandelonitrile (mutant enzyme V106F/L121Y/F125T, pH and temperature not specified in the publication); 41 mM-1 s-1 for rac-mandelonitrile (pH 5.0, temperature not specified in the publication, mutant enzyme V106F/L121Y/F125T); 51 mM-1 s-1 for rac-mandelonitrile (pH 5.0, temperature not specified in the publication, mutant enzyme L121F)
Specific activity: 0.1 µmol/min/mg (substrate: rac-mandelonitrile, pH 5.0, temperature not specified in the publication, mutant enzyme L121P); 0.13 µmol/min/mg (substrate: rac-2-nitro-1-phenylethanol, pH 5.0, temperature not specified in the publication, mutant enzyme L121Y/L146M); 0.13 µmol/min/mg (substrate: rac-2-nitro-1-phenylethanol, pH 5.0, temperature not specified in the publication, wild-type enzyme); 0.15 µmol/min/mg (substrate: rac-2-nitro-1-phenylethanol, pH 5.0, temperature not specified in the publication, mutant enzyme C81L); 0.17 µmol/min/mg (substrate: rac-2-nitro-1-phenylethanol, pH 5.0, temperature not specified in the publication, mutant enzyme V106F); 0.2 µmol/min/mg (substrate: rac-2-nitro-1-phenylethanol, pH 5.0, temperature not specified in the publication, mutant enzyme F125T/L146M); 0.2 µmol/min/mg (substrate: rac-mandelonitrile, pH 5.0, temperature not specified in the publication, mutant enzyme L121E); 0.21 µmol/min/mg (substrate: rac-2-nitro-1-phenylethanol, pH 5.0, temperature not specified in the publication, mutant enzyme F125T/Y133F); 0.21 µmol/min/mg (substrate: rac-2-nitro-1-phenylethanol, pH 5.0, temperature not specified in the publication, mutant enzyme V106F/L146M); 0.27 µmol/min/mg (substrate: rac-2-nitro-1-phenylethanol, pH 5.0, temperature not specified in the publication, mutant enzyme F125T); 0.29 µmol/min/mg (substrate: rac-2-nitro-1-phenylethanol, pH 5.0, temperature not specified in the publication, mutant enzyme V106F/L121Y/F125T); 0.29 µmol/min/mg (substrate: rac-2-nitro-1-phenylethanol, pH 5.0, temperature not specified in the publication, mutant enzyme Y133F); 0.32 µmol/min/mg (substrate: rac-2-nitro-1-phenylethanol, pH 5.0, temperature not specified in the publication, mutant enzyme L146M); 0.39 µmol/min/mg (substrate: rac-2-nitro-1-phenylethanol, pH 5.0, temperature not specified in the publication, mutant enzyme V106F/F125T); 0.56 µmol/min/mg (substrate: rac-2-nitro-1-phenylethanol, pH 5.0, temperature not specified in the publication, mutant enzyme L121Y/F125T/Y133F); 0.62 µmol/min/mg (substrate: rac-2-nitro-1-phenylethanol, pH 5.0, temperature not specified in the publication, mutant enzyme L121Y); 0.7 µmol/min/mg (substrate: rac-mandelonitrile, pH 5.0, temperature not specified in the publication, mutant enzyme L121N); 0.71 µmol/min/mg (substrate: rac-2-nitro-1-phenylethanol, pH 5.0, temperature not specified in the publication, mutant enzyme L121Y/F125T/L146M); 0.9 µmol/min/mg (substrate: rac-mandelonitrile, pH 5.0, temperature not specified in the publication, mutant enzyme I12A); 1.4 µmol/min/mg (substrate: rac-mandelonitrile, pH 5.0, temperature not specified in the publication, mutant enzyme L121G); 2 µmol/min/mg (substrate: rac-mandelonitrile, pH 5.0, temperature not specified in the publication, mutant enzyme L121T); 3.8 µmol/min/mg (substrate: rac-mandelonitrile, pH 5.0, temperature not specified in the publication, mutant enzyme L121S); 4 µmol/min/mg (substrate: rac-mandelonitrile, pH 5.0, temperature not specified in the publication, mutant enzyme L121H); 5.1 µmol/min/mg (substrate: rac-mandelonitrile, pH 5.0, temperature not specified in the publication, mutant enzyme I209G); 5.9 µmol/min/mg (substrate: rac-mandelonitrile, pH 5.0, temperature not specified in the publication, mutant enzyme L121Q); 6.7 µmol/min/mg (substrate: rac-mandelonitrile, pH 5.0, temperature not specified in the publication, mutant enzyme V106F); 7 µmol/min/mg (substrate: rac-mandelonitrile, pH 5.0, temperature not specified in the publication, mutant enzyme L148F); 12 µmol/min/mg (substrate: rac-mandelonitrile, pH 5.0, temperature not specified in the publication, mutant enzyme L152F); 14 µmol/min/mg (substrate: rac-mandelonitrile, pH 5.0, temperature not specified in the publication, mutant enzyme F210I); 14 µmol/min/mg (substrate: rac-mandelonitrile, pH 5.0, temperature not specified in the publication, mutant enzyme L121W); 16 µmol/min/mg (substrate: rac-mandelonitrile, pH 5.0, temperature not specified in the publication, mutant enzyme L121C)
Specific activity: 16 µmol/min/mg (substrate: rac-mandelonitrile, pH 5.0, temperature not specified in the publication, mutant enzyme L121V); 22 µmol/min/mg (substrate: rac-mandelonitrile, pH 5.0, temperature not specified in the publication, mutant enzyme C81L); 24 µmol/min/mg (substrate: rac-mandelonitrile, pH 5.0, temperature not specified in the publication, mutant enzyme L146M); 28 µmol/min/mg (substrate: rac-mandelonitrile, pH 5.0, temperature not specified in the publication, mutant enzyme Y133F); 30 µmol/min/mg (substrate: rac-mandelonitrile, pH 5.0, temperature not specified in the publication, mutant enzyme L121A); 33 µmol/min/mg (substrate: rac-mandelonitrile, pH 5.0, temperature not specified in the publication, wild-type enzyme); 35 µmol/min/mg (substrate: rac-mandelonitrile, pH 5.0, temperature not specified in the publication, mutant enzyme L121I); 42 µmol/min/mg (substrate: rac-mandelonitrile, pH 5.0, temperature not specified in the publication, mutant enzyme I209A); 52 µmol/min/mg (substrate: rac-mandelonitrile, pH 5.0, temperature not specified in the publication, mutant enzyme F125T/Y133F); 52 µmol/min/mg (substrate: rac-mandelonitrile, pH 5.0, temperature not specified in the publication, mutant enzyme L121M); 53 µmol/min/mg (substrate: rac-mandelonitrile, pH 5.0, temperature not specified in the publication, mutant enzyme F125T/L146M); 55 µmol/min/mg (substrate: rac-mandelonitrile, pH 5.0, temperature not specified in the publication, mutant enzyme L121Y/F125T); 64 µmol/min/mg (substrate: rac-mandelonitrile, pH 5.0, temperature not specified in the publication, mutant enzyme L121Y/F125T/L146M); 88 µmol/min/mg (substrate: rac-mandelonitrile, pH 5.0, temperature not specified in the publication, mutant enzyme V106F/L121Y); 92 µmol/min/mg (substrate: rac-mandelonitrile, pH 5.0, temperature not specified in the publication, mutant enzyme F125T); 115 µmol/min/mg (substrate: rac-mandelonitrile, pH 5.0, temperature not specified in the publication, mutant enzyme L121Y/L146M); 119 µmol/min/mg (substrate: rac-mandelonitrile, pH 5.0, temperature not specified in the publication, mutant enzyme L121F); 140 µmol/min/mg (substrate: rac-mandelonitrile, pH 5.0, temperature not specified in the publication, mutant enzyme V106F/L121Y/F125T); 149 µmol/min/mg (substrate: rac-mandelonitrile, pH 5.0, temperature not specified in the publication, mutant enzyme L121Y)